(Gal)3 (Glc)1 (GlcNAc)2 (LFuc)1 (Neu5Ac)1
KEGG glycan G04999

[Properties]
  Mass: 1510.4
  Composition: (Gal)3 (Glc)1 (GlcNAc)2 (LFuc)1 (Neu5Ac)1

[Cross-references]
  CCSD
  GlyTouCan: G88822AB
  JCGGDB: JCGG-STR011346
